Complement effectors generated during activation contribute to various mechanisms that limit tumor growth
Is complement good or bad for cancer patients? A new perspective on an old dilemma. Maciej M. Markiewski, et al. Trends Immunol. ;30(6):286-292. PMC2704572, Figure 1

Complement effectors generated during activation contribute to various mechanisms that limit tumor growth. The complement system can be activated through several distinctive pathways. The classical pathway is initiated when C1q binds to its various targets. The lectin pathway begins with the binding of mannose-binding lectin (MBL) or ficolins to pathogen associated molecular patterns (PAMPs) or apoptotic host cells. This binding activates MBL-associated serine proteases (MASPs). Finally, the alternative pathway is initiated by low-grade cleavage of C3 in plasma and the generation of small amounts of C3b. The C3b cleavage product iC3b binds to tumor cells and through the interaction with complement receptor 3 (CD11b/CD18) on mononuclear phagocytes and natural killer (NK) cells enhances antibody-dependent cellular cytotoxicity (ADCC). C5a inhibits growth of tumors in a mammary sarcoma model in mice. The terminal complement complex (TCC) is thought to contribute to complement-dependent cytotoxicity (CDC), which is one of the mechanisms for eliminating tumor cells by therapeutic antibodies. C3a, which contributes to the mobilization of hematopoietic progenitor cells, probably contributes to tumor immune surveillance. Unbroken lines connect complement proteins to functions which inhibit tumor growth, whereas broken lines connect complement proteins to functions that can currently only be hypothetically linked to inhibition of tumor growth.

Candidate Homo sapiens genes, from OCR of the figure and alias matching: C3, C4A, MASP1, MASP2, C2, C4B
